Kinetic measurements of one enzymatic reaction
Escherichia coli: Hydroxymethyl-, formyl- and related transferases (EC 2.1.2), purT (P33221). Source: Structural and functional modularity of proteins in the de novo purine biosynthetic pathway (PMID 19384989).
  - forward direction; recombinant; pH 7.4, 25 °C; kcat/Km(Formate) 1200 M^-1 s^-1, kcat/Km(5'-Phosphoribosylglycinamide) 5.8e+04 M^-1 s^-1, concentration(ATP) 0.0001 to 0.01 M, Km(ATP) 8.5e-05 ± 1.4e-05 M, concentration(Formate) 0.0001 to 0.002 M, concentration(5'-Phosphoribosylglycinamide) 5e-06 to 0.0001 M, kcat/Km(ATP) 2.5e+04 M^-1 s^-1, Km(5'-Phosphoribosylglycinamide) 3.6e-05 ± 5e-06 M, kcat 2.1 ± 0.1 s^-1, Km(Formate) 0.0017 ± 0.00031 M

Reaction: ATP + Formate + 5'-Phosphoribosylglycinamide <-> ADP + Phosphate + 5'-Phosphoribosyl-N-formylglycinamide (SABIO-RK)